Lrrc33: innate immunity interactions
Curated in InnateDB. Organism: Mus musculus.

- Complex of 291 interactors (physical association; G3bp1 rna, Mug1 rna, Sepsecs rna, Kif24 rna, Rtn3 rna, Tmem210 rna, Bpifb5 rna, Bcas1 rna, Mamld1 rna, 4933411K16Rik rna, Mfge8 rna, Tead3 rna, Cope rna, P4htm rna, Dnttip1 rna, Rab11fip2 rna, Dnajc10 rna, Src rna, Fbxo28 rna, Fstl4 rna, Mrpl15 rna, Zc3h10 rna, Mob3b rna, Mt4 rna, Bdkrb1 rna, Hmox1 rna, 6030452D12Rik rna, Ubr3 rna, Ikbke rna, Ctnna1 rna, Dcaf7 rna, Kndc1 rna, Camk1g rna, Dcaf5 rna, Hira rna, Ranbp2 rna, Kpnb1 rna, Mink1 rna, BC025446 rna, 1700019G17Rik rna, Ddx17 rna, Taar9 rna, Pgf rna, Mapk8ip2 rna, Rps2 rna, Slc25a4 rna, Chid1 rna, Slc25a1 rna, Pycrl rna, Tmprss3 rna, Gm6460 rna, Draxin rna, Tnxb rna, Fus rna, Rangap1 rna, Stk17b rna, Gtpbp6 rna, Fgfr4 rna, Miox rna, 2310061C15Rik rna, Tnrc6c rna, Nlrc5 rna, Epn1 rna, Dlst rna, Neu1 rna, Asb13 rna, Rere rna, Luc7l2 rna, Srsf1 rna, Ccnc rna, Ebf4 rna, Chd4 rna, Mknk2 rna, Hadh rna, Scarf2 rna, 2310036O22Rik rna, Acsf2 rna, Cxcr4 rna, Ddi2 rna, Mtch2 rna, Zfp692 rna, Ifngr2 rna, March6 rna, Rundc3a rna, Snhg3 rna, Kpna2 rna, Sox15 rna, BC005537 rna, Hdac10 rna, Pcsk7 rna, Npm3 rna, Pfkl rna, Gabarap rna, Serpina10 rna, Ddx51 rna, Sdk2 rna, Csnk1g2 rna, Pi4ka rna, Rnf115 rna, Sumo3 rna, Gnpat rna, Masp2 rna, Tbrg4 rna, Vamp2 rna, Sdf2l1 rna, Alg9 rna, Cth rna, Parvg rna, Tssk5 rna, Sh3rf1 rna, Zranb2 rna, Sec24c rna, Recql5 rna, Psmd6 rna, Parl rna, Rsl24d1 rna, Rnf5 rna, Mdn1 rna, Rab4b rna, Rexo1 rna, Thumpd3 rna, Atp13a2 rna, Pou2af1 rna, Timm23 rna, Chd3 rna, Tmbim6 rna, Ifrd2 rna, Srsf5 rna, Gnas rna, Smg5 rna, Hnrnpab rna, Mal rna, Pex19 rna, Srpr rna, Rnf4 rna, Olfr1163 rna, Traf2 rna, Bap1 rna, Aspa rna, Shisa5 rna, Acaca rna, Ddx50 rna, Olfr684 rna, Rbx1 rna, Coq6 rna, Dtnb rna, Eif4g1 rna, Morc2a rna, Opn5 rna, Anapc2 rna, Lrrc33 rna, Rabggtb rna, Pdia6 rna, Tcf3 rna, Glt8d1 rna, Wdr61 rna, Inhbb rna, Adnp2 rna, Ilf3 rna, Ubp1 rna, Ranbp3 rna, R3hdm1 rna, Mcm7 rna, Xrn2 rna, Hiat1 rna, Mcm4 rna, Pa2g4 rna, P2rx4 rna, Dand5 rna, Slc29a1 rna, Elovl1 rna, Ccna2 rna, Rbm38 rna, Dtymk rna, Appbp2 rna, ORF61 rna, Mef2d rna, Mkrn1 rna, Tkt rna, Ddx49 rna, Dgkz rna, Amy1 rna, Nat10 rna, Ankzf1 rna, Cabin1 rna, Ptp4a2 rna, Lactb2 rna, Pml rna, Imp3 rna, Polr2d rna, Bst2 rna, Emd rna, 2010204K13Rik rna, D4Wsu53e rna, Lrrc71 rna, Rcl1 rna, Arhgap23 rna, Ahcy rna, Bhlhe40 rna, Cyb5r1 rna, Bag3 rna, Ivns1abp rna, Lphn1 rna, Ak2 rna, Spcs3 rna, Tug1 rna, Nedd8 rna, B4galt1 rna, Pitpnm2 rna, 2410001C21Rik rna, Actc1 rna, Rasal1 rna, Rnf123 rna, TDPOZ1 rna, 1300001I01Rik rna, Xrcc6bp1 rna, Rer1 rna, Cyb5b rna, Pcnp rna, Stmn1 rna, Nup62 rna, Gna11 rna, Ncapd2 rna, Dpp7 rna, Vipas39 rna, Arfgap1 rna, Cd72 rna, Mll2 rna, Klhdc2 rna, Mll3 rna, Rmnd1 rna, 2810008D09Rik rna, Wdr77 rna, Slc35c2 rna, Tlk2 rna, Pdcd6 rna, Irf3 rna, Rgl2 rna, Rrnad1 rna, Clk1 rna, BC005624 rna, Zcchc17 rna, Fermt3 rna, Dync1li1 rna, Ing4 rna, Ace rna, Mettl22 rna, Tef rna, Dnaja3 rna, Pafah1b3 rna, Pdcd11 rna, Atp2a1 rna, Sall1 rna, Ctsa rna, Atg4d rna, Rbm6 rna, Slc25a12 rna, Psmb7 rna, Dctn2 rna, Ino80 rna, Chtop rna, Fbxl3 rna, Bmi1 rna, Csnk1d rna, Arl1 rna, Clcn4-2 rna, Tuba3a rna, Oxct1 rna, Trim25 rna, Tbc1d23 rna, Pnp rna, Mbtd1 rna, Trim11 rna, Akt3 rna, Kif1c rna, Prpsap1 rna, Smap2 rna, Larp1 rna, Olfr456 rna, Supt4h1 rna, Spata2 rna, Uhrf1bp1l rna, Sae1 rna). rna immunoprecipitation, B cell, spleen, PMID 23553835